MNXR157762: UDP-GlcNAc:N-acetyl-D-glucosaminyl diphosphodolichol N-acetyl-D-glucosaminyltransferase

Reaction: N,N-Diacetylchitobiosyl diphosphodolichol PP-Dol12(-a1)GlcNAc(4-b1)GlcNAc (MNXM1092692) + UDP (MNXM1102128) = N-Acetyl-D-glucosaminyl diphosphodolichol(12) (MNXM1093424) + UDP-N-acetyl-alpha-D-glucosamine (MNXM1104529)
Not balanced or not checked.
Compounds:
- N,N-Diacetylchitobiosyl diphosphodolichol PP-Dol12(-a1)GlcNAc(4-b1)GlcNAc (MNXM1092692; biggM:chito2pdol_L_dolp12)
- UDP (MNXM1102128; chebi:58223), C9H11N2O12P2, charge -3, SMILES O=C1C=CN([C@@H]2O[C@H](COP(=O)([O-])OP(=O)([O-])[O-])[C@@H](O)[C@H]2O)C(=O)N1
- N-Acetyl-D-glucosaminyl diphosphodolichol(12) (MNXM1093424; biggM:naglc2p_L_dolp12)
- UDP-N-acetyl-alpha-D-glucosamine (MNXM1104529; chebi:57705), C17H25N3O17P2, charge -2, SMILES CC(=O)N[C@H]1[C@@H](OP(=O)([O-])OP(=O)([O-])OC[C@H]2O[C@@H](N3C=CC(=O)NC3=O)[C@H](O)[C@@H]2O)O[C@H](CO)[C@@H](O)[C@@H]1O

The same reaction in each source database:
- BiGG GLCNACT_dolp12 (UDP-GlcNAc:N-acetyl-D-glucosaminyl diphosphodolichol N-acetyl-D-glucosaminyltransferase): H+ + UDP C9H11N2O12P2 + N,N-Diacetylchitobiosyl diphosphodolichol PP-Dol12(-a1)GlcNAc(4-b1)GlcNAc = UDP-N-acetyl-D-glucosamine + N-Acetyl-D-glucosaminyl diphosphodolichol(12)
